Organism: Acetobacter pasteurianus IFO 3283-01
Source: RegPrecise 3
Regulator type: Transcription factor
Size: 6 genes in 1 operons
Method: comparative genomics reconstruction; positions are relative to the first gene's start codon

Regulated operons:
Operon APA01_41670-COG388-COG2516-APA01_41640-COG2144-rfaG
  Site: TTGTATGT-(14)-TTGTATGT-(45)-TTGTACTT-(10)-ACATACAA at -196 (score 17.7)
  APA01_41670: hypothetical protein
  COG388 (APA01_41660): Nitrilase/cyanide hydratase and apolipoprotein N-acyltransferase (EC 3.5.5.7)
  COG2516 (APA01_41650): Biotin synthase-related radical SAM domain protein
  APA01_41640: GCN5-related N-acetyltransferase
  COG2144 (APA01_41630): AIR synthase related protein/Selenophosphate synthetase-related
  rfaG (APA01_41620): Glycosyltransferase

Regulon: YrdX3 regulon
Regulator family: GntR/MocR
Regulator locus tag: APA01_41680
Regulog: YrdX3 - Rhodospirillales
